ziltivekimab
Type: antibody

Targets:
1. Fc fragment of IgG receptor and transporter (antibody, binding; pKd 6.4; monkey; PMID 21723291)
2. Fc fragment of IgG receptor and transporter [FCGRT] (antibody, binding; pKd 6.7; human; PMID 21723291)
3. IL-6 (antibody, binding; pKd 11.0; human; PMID 21723291)